Regulon: PipR regulon
Species: Streptococcus equi subsp. zooepidemicus MGCS10565
Database: RegPrecise 3
Biological process: Phage infection protein
Regulator family: TetR
Regulator locus tag: Sez_1917
Regulog: PipR - Streptococcaceae
Regulator type: Transcription factor
Size: 2 genes in 2 operons
Method: comparative genomics reconstruction; positions are relative to the first gene's start codon

Regulated operons:
- pip. Site: TTTGAACAGTATGTCTATT at -32 (score 5.4). Genes: pip (Sez_1916): Phage infection protein.
- pipR. Site: AATAGACATACTGTTCAAA at -49 (score 5.4). Genes: pipR (Sez_1917): Transcriptional regulator, TetR family.
